# mmu-miR-363-3p

Organism: Mus musculus
Source: miRTarBase
Content: experimentally tested microRNA to target interactions; genes are those of the organism named

Repressed targets with strong evidence (2):
- Hand2 (heart and neural crest derivatives expressed 2): Luciferase reporter assay, Northern blot, qRT-PCR; PMID 21256124
- Tbx3 (T-box 3): Luciferase reporter assay, Northern blot, qRT-PCR; PMID 21256124

Weak evidence from HITS-CLIP, PMID 19536157 (1):
- Stk10 (serine/threonine kinase 10)

Weak evidence from HITS-CLIP, PMID 21258322 (4):
Il5ra, Uba1y, Zfp300, Zfp970

Weak evidence from HITS-CLIP, PMID 23142080 (7):
Zpbp, Cd69, Chm, Tagap, Gm5148, Btg2, Tagap1

Weak evidence from HITS-CLIP, PMID 25083871 (4):
- Ncam2 (neural cell adhesion molecule 2)
- Cpeb1 (cytoplasmic polyadenylation element binding protein 1)
- Rhbdl3 (rhomboid like 3)
- Timcc (TIM double twin CX3C motif chaperone)
